Croton Oil
Homo sapiens, Comparative Toxicogenomics Database, MeSH D003436

Croton Oil results in increased expression of protein:
- CSF2, CXCL8, IL1A, TNF (PMID 8006454)

Croton Oil results in increased expression of mRNA:
- CXCL8, IL1A, IL1B, TNF (PMID 8006454)

Interactions in context:
- lipopolysaccharide, E coli O55-B5 inhibits the reaction [Croton Oil results in increased expression of CSF2 protein] (PMID 8006454)
- IL1A protein affects the reaction [Croton Oil results in increased expression of CXCL8 protein] (PMID 8006454)
- lipopolysaccharide, E coli O55-B5 inhibits the reaction [Croton Oil results in increased expression of CXCL8 protein] (PMID 8006454)
- TNF protein affects the reaction [Croton Oil results in increased expression of CXCL8 protein] (PMID 8006454)
- lipopolysaccharide, E coli O55-B5 inhibits the reaction [Croton Oil results in increased expression of IL1A protein] (PMID 8006454)
- lipopolysaccharide, E coli O55-B5 inhibits the reaction [Croton Oil results in increased expression of TNF protein] (PMID 8006454)
